One subsystem of iRM23NL: Genome-scale metabolic model of Rothia mucilaginosa DSM20746 (BioModels MODEL2310240001), a genome-scale metabolic model of Rothia mucilaginosa ATCC 25296: 4 reactions and 3 genes.

1. Acetyl-CoA C-acyltransferase (butanoyl-CoA) (r), EC 2.3.1.16, 2.3.1.9
   Acetyl-CoA + Butanoyl-CoA ⇌ 3-Oxohexanoyl-CoA + CoA  (cytosol)

2. Acetyl-CoA carboxylase, EC 6.4.1.2
   Acetyl-CoA + ATP + Bicarbonate → ADP + H+ + Malonyl CoA + Phosphate  (cytosol)

3. Fatty-acid-CoA thioesterase (hexadecanoate), EC 3.1.2.2, 3.1.2.22
   H2O + Palmitoyl-CoA (n-C16:0CoA) → CoA + H+ + Hexadecanoate (n-C16:0)  (cytosol)
   Genes: ROTMU0001_RS03385

4. Fatty acid  CoA ligase  hexadecanoate, EC 6.2.1.3
   ATP + CoA + Hexadecanoate (n-C16:0) → AMP + Palmitoyl-CoA (n-C16:0CoA) + Diphosphate  (cytosol)
   Genes: ROTMU0001_RS00645 or ROTMU0001_RS02040

Genes: ROTMU0001_RS03385, ROTMU0001_RS00645, ROTMU0001_RS02040

Subsystem: Fatty acid metabolism